Olfr695 (MGI:MGI:3030529)
GO-CAM causal activity model. Organism: Mus musculus.

Annotated activities:
- Or2ag13 acts causally upstream of or within sensory perception of smell [PMID 14611657]
- Or2ag13 acts causally upstream of or within G protein-coupled receptor signaling pathway [PMID 14611657]
- Or2ag13 has olfactory receptor activity [PMID 14611657]
Other statements:
- Or2ag13 (located in membrane) [PMID 14611657]